MNXR170592: reaction in the MetaNetX namespace

Reaction: reduced [NADPH--hemoprotein reductase] (MNXM1090405) + all-trans-retinoate (MNXM1364381) + O2 (MNXM735438) = oxidized [NADPH--hemoprotein reductase] (MNXM1090406) + all-trans-5,6-epoxyretinoate (MNXM726414) + H2O (WATER)
Not balanced or not checked.
Compounds:
- reduced [NADPH--hemoprotein reductase] (MNXM1090405; rheaG:11964)
- all-trans-retinoate (MNXM1364381; chebi:35291), C20H27O2, charge -1, SMILES CC1=C(/C=C/C(C)=C/C=C/C(C)=C/C(=O)[O-])C(C)(C)CCC1
- O2 (MNXM735438; chebi:15379), O2, charge 0, SMILES O=O
- oxidized [NADPH--hemoprotein reductase] (MNXM1090406; rheaG:11965)
- all-trans-5,6-epoxyretinoate (MNXM726414; chebi:139183), C20H27O3, charge -1, SMILES CC(/C=C/C12OC1(C)CCCC2(C)C)=C\C=C\C(C)=C\C(=O)[O-]
- H2O (WATER; mnx:WATER), H2O, charge 0, SMILES [H]O[H]

The same reaction in each source database:
- Rhea 55860: all-trans-retinoate + reduced [NADPH--hemoprotein reductase] + O2 = all-trans-5,6-epoxyretinoate + oxidized [NADPH--hemoprotein reductase] + H2O + H(+)
